Possible Homo sapiens genes, matched automatically to the figure's text: MAPK3, MAPK1, CDK5

Caption: Proposed model of p35 upregulation in response to HSV-1 infection. HSV-1 infection of neurons stimulates the ERK pathway, activates at least one component of the DDR, and triggers the oxidative stress response. These stimuli increase Egr-1 expression, leading to the induction of p35. Elevated p35 protein levels result in the cytoplasmic localization of CDK-5 and enhance its kinase activity, which promotes neuronal survival of the infected neuron.
Paper: Herpes Simplex Virus 1 Upregulates p35, Alters CDK-5 Localization, and Stimulates CDK-5 Kinase Activity during Acute Infection in Neurons. Heba H. Mostafa, et al. J Virol. 2015 May 1;89(9):5171-5175. PMC4403470, FIG 4
Pathway figure: Proposed model of p35 upregulation in response to HSV-1 infection
